Pathway: polypeptide chain elongation
Organism: Acaryochloris marina (strain MBIC 11017)

Class: Protein biosynthesis

Member: Elongation factor P, gene efp (AM1_3934), UniProt B0C899
  Location: Cytoplasm
  Function: Involved in peptide bond synthesis. Stimulates efficient translation and peptide-bond synthesis on native or reconstituted 70S ribosomes in vitro. Probably functions indirectly by altering the affinity of the ribosome for aminoacyl-tRNA, thus increasing their reactivity as acceptors for peptidyl transferase.
  Evidence for the pathway: by sequence model
